A human network variation map (an asterisk marks a variant)

[Members]
EGF-EGFR-PI3K signaling pathway (N00033): EGF -> EGFR -> PI3K -> PIP3 -> AKT -| BAD
EGF-overexpression to PI3K signaling pathway (N00281): EGF* -> EGFR -> PI3K -> PIP3 -> AKT
TGFA-EGFR-PI3K signaling pathway (N00231): TGFA -> EGFR -> PI3K -> PIP3 -> AKT -> MTOR
TGFA-overexpression to PI3K signaling pathway (N00232): TGFA* -> EGFR -> PI3K -> PIP3 -> AKT
EREG-EGFR-PI3K signaling pathway (N00282): EREG -> EGFR -> PI3K -> PIP3 -> AKT -> MTOR -> S6K
EREG-overexpression to PI3K signaling pathway (N00283): EREG* -> EGFR -> PI3K -> PIP3 -> AKT -> S6K
AREG-EGFR-PI3K signaling pathway (N00284): AREG -> EGFR -> PI3K -> PIP3 -> AKT -> MTOR -> S6K
AREG-overexpression to PI3K signaling pathway (N00285): AREG* -> EGFR -> PI3K -> PIP3 -> AKT -> S6K
Arsenic to PI3K signaling pathway (N01355): Arsenic -> EGFR -> PI3K -> PIP3 -> AKT -> MTOR -> S6K
Mutation-activated EGFR to PI3K signaling pathway (N00036): EGFR* -> PI3K -> PIP3 -> AKT -| BAD
Mutation-activated EGFR to PI3K signaling pathway (N00514): EGFR* -> PI3K -> PIP3 -> AKT -| BAD
Amplified EGFR to PI3K signaling pathway (N00035): EGFR* -> PI3K -> PIP3 -> AKT -> MTOR
EGFR-overexpression to PI3K signaling pathway (N00042): EGFR* -> PI3K -> PIP3 -> AKT -> MTOR -> S6K
ERBB2-overexpression to PI3K signaling pathway (N00034): EGF -> (ERBB2*+EGFR) -> PI3K -> PIP3 -> AKT -> MTOR -> S6K
Amplified ERBB2 to PI3K signaling pathway (N00253): EGF -> (ERBB2*+EGFR) -> PI3K -> PIP3 -> AKT -> MTOR -> S6K
PDGF-PDGFR-PI3K signaling pathway (N00039): PDGF -> PDGFR -> PI3K -> PIP3 -> AKT -> MTOR -> S6K
Amplified PDGFR to PI3K signaling pathway (N00040): PDGFR* -> PI3K -> PIP3 -> AKT -> MTOR
KITLG-KIT-PI3K signaling pathway (N00045): KITLG -> KIT -> PI3K -> PIP3 -> AKT -> MTOR -> S6K
Mutation-activated KIT to PI3K signaling pathway (N00046): KIT* -> PI3K -> PIP3 -> AKT -| BAD
FGF-FGFR-PI3K signaling pathway (N00037): FGF -> FGFR -> PI3K -> PIP3 -> AKT -> MTOR -> S6K
Amplified FGFR to PI3K signaling pathway (N00038): FGFR* -> PI3K -> PIP3 -> AKT -> MTOR
IGF2-IGF1R-PI3K signaling pathway (N00234): IGF2 -> IGF1R -> PI3K -> PIP3 -> AKT -> MTOR -> S6K
IGF2-overexpression to PI3K signaling pathway (N00236): IGF2* -> IGF1R -> PI3K -> PIP3 -> AKT -> MTOR -> S6K
IGF1R-overexpression to PI3K signaling pathway (N00238): IGF2 -> IGF1R* -> PI3K -> PIP3 -> AKT -> MTOR -> S6K
HGF-MET-PI3K signaling pathway (N00043): HGF -> MET -> GAB1 -> PI3K -> PIP3 -> AKT -| BAD
HGF-overexpression to PI3K signaling pathway (N00247): HGF* -> MET -> GAB1 -> PI3K -> PIP3 -> AKT -| BAD
Mutation-activated MET to PI3K signaling pathway (N00044): MET* -> GAB1 -> PI3K -> PIP3 -> AKT -| BAD
Amplified MET to PI3K signaling pathway (N00260): MET* -> GAB1 -> PI3K -> PIP3 -> AKT -> MTOR
MET-overexpression to PI3K signaling pathway (N00249): MET* -> GAB1 -> PI3K -> PIP3 -> AKT -| BAD
Mutation-activated MET to PI3K signaling pathway (N01063): MET* -> GAB1 -> PI3K -> PIP3 -> AKT -> MTOR
BCR-ABL fusion kinase to PI3K signaling pathway (N00048): BCR-ABL -> (CRKL+CBL+CRK) -> PI3K -> PIP3 -> AKT -| BAD
Mutation-activated RET to PI3K signaling pathway (N01065): RET* -> PI3K -> PIP3 -> AKT -> MTOR
EML4-ALK fusion kinase to PI3K signaling pathway (N00047): EML4-ALK -> PI3K -> PIP3 -> AKT -| BAD
KSHV K1 to PI3K signaling pathway (N00159): K1 -> PI3K
HBV HBx to PI3K signaling pathway (N00267): X -> PI3K
HCV NS5A to PI3K signaling pathway (N00272): NS5A -> PI3K
Mutation-activated PI3K to PI3K signaling pathway (N00049): PI3K* -> PIP3 -> AKT -> MTOR -> S6K
Amplified PI3K to PI3K signaling pathway (N00050): PI3K* -> PIP3 -> AKT -> MTOR -> S6K
EGF-EGFR-PI3K-NFKB signaling pathway (N00390): EGF -> EGFR -> PI3K -> PIP3 -> AKT -> IKK -> NFKBIA -> NFKB
IGF-IGFR-PI3K-NFKB signaling pathway (N00182): IGF1 -> IGF1R -> PI3K -> PIP3 -> AKT -> IKK -> NFKBIA -> NFKB
KSHV K1 to PI3K-NFKB signaling pathway (N00179): K1 -> PI3K
HTLV-1 Tax to EGFR-PI3K-NFKB signaling pathway (N00501): TAX -> PI3K
PTEN-PIP3-AKT signaling pathway (N00220): PTEN -| PIP3 -> AKT
Metals to PI3K signaling pathway (N01409): Metals -> ROS -| PTEN -| PIP3 -> AKT
Deleted PTEN to PI3K signaling pathway (N00051): PTEN* // PIP3 -> AKT
Mutation-inactivated PTEN to PI3K signaling pathway (N00052): PTEN* // PIP3 -> AKT
Loss of NKX3-1 to PI3K signaling pathway (N00082): NKX3-1* // AKT -| BAD
HTLV-1 Tax to PTEN-PIP3-AKT signaling pathway (N00502): TAX -| DLG1 -> PTEN
Membrane-initiated progesterone signaling pathway (N01356): P4 -> mPR -> PI3K -> PIP3 -> AKT
P4/MPA to membrane-initiated progesterone signaling pathway (N01357): (P4,MPA) -> mPR -> PI3K -> PIP3 -> AKT
P4-PR-PI3K signaling pathway (N01358): P4 -> (PGR+SRC) -> PI3K -> PIP3 -> AKT
P4/MPA to PR-PI3K signaling pathway (N01359): (P4,MPA) -> (PGR+SRC) -> PI3K -> PIP3 -> AKT
EP/NE-ADRB-PI3K signaling pathway (N01347): (EP,NE) -> ADRB2 -> GNAI -> PI3K -> PIP3 -> AKT
Nicotine/NNK to PI3K signaling pathway (N01348): (Nicotine,NNK) -> ADRB2 -> GNAI -> PI3K -> PIP3 -> AKT -| BAD
ACH-CHRN-PI3K signaling pathway (N01338): ACh -> CHRNA7 -> Ca2+ -> PI3K -> PIP3 -> AKT
NNK/NNN to PI3K signaling pathway (N01339): (NNK,NNN) -> CHRNA7 -> Ca2+ -> PI3K -> PIP3 -> AKT -> (MTOR,NFKB,BIRC5)
ACH-CHRN-PI3K signaling pathway (N01349): ACh -> CHRNA7 -> PI3K -> PIP3 -> AKT
NNK/NNN to PI3K signaling pathway (N01350): (NNK,NNN) -> CHRNA9 -> PI3K -> PIP3 -> AKT -> (ESR1/2,AP1) => (CHRNA9,CCND3)
EGF-EGFR-RAS-PI3K signaling pathway (N00030): EGF -> EGFR -> GRB2 -> SOS -> RAS -> PI3K -> PIP3 -> AKT -| BAD
FLT3LG-FLT3-RAS-PI3K signaling pathway (N00218): FLT3LG -> FLT3 -> GRB2 -> SOS -> RAS -> PI3K -> PIP3 -> AKT -> MTOR
Duplication or mutation-activated FLT3 to RAS-PI3K signaling pathway (N00031): FLT3* -> GRB2 -> SOS -> RAS -> PI3K -> PIP3 -> AKT -| BAD
Mutation-activated KRAS/NRAS to PI3K signaling pathway (N00032): (KRAS*,NRAS*) -> PI3K -> PIP3 -> AKT -| BAD

The map described above: PI3K signaling (cancer)
KEGG network variation map nt06214, Homo sapiens
Category: Disease view; Cancer signaling
